Reaction: serotonin (MNXM357) + L-glutamine residue (MNXM729170) = NH4(+) (MNXM729302) + a [protein] N6-[(5-hydroxy-1H-indol-3-yl)ethyl]-L-glutamine (MNXM744014)
Mass and charge balanced.

The same reaction in each source database:
- MetaCyc: a [protein]-L-glutamine + serotonin => a [protein] N6-[(5-hydroxy-1H-indol-3-yl)ethyl]-L-glutamine + ammonium

Names: protein-glutamine gamma-glutamyltransferase
EC numbers: 2.3.2.13 (protein-glutamine gamma-glutamyltransferase)
Source identifiers: MetaCyc RXN-19236
MetaNetX MNXR164237
